Compound: Meromycolic acid
KEGG compound C22873

Properties
* Formula: C5H9O2(R1)

Reactions
* ATP + Meromycolic acid + Acyl-carrier protein <=> AMP + Diphosphate + Meromycoloyl-[acp Pks13] (R13274, EC 6.2.1.-)

Pathways
* Mycolic acid biosynthesis (map00074)
* Metabolic pathways (map01100)
* Biosynthesis of secondary metabolites (map01110)

Modules
* Mycolic acid biosynthesis, meromycolic acid + alpha-carboxyacyl-CoA + trehalose => TMM => TDM/mAGP/GMM (M00887)

Comment
* Generic compound in reaction hierarchy
* R1 = meromycolic chain

Cross-references
* PubChem: 497620225
